MNXR198910: Choline sulfate transport difusion

Reaction: choline sulfate (MNXM1364530) [side 1] = choline sulfate (MNXM1364530) [side 2]
Mass and charge balanced. Transport between compartments.

The same reaction in each source database:
- ModelSEED rxn12791 (Choline sulfate transport difusion; CHOLS(ex)): Choline sulfate [inside] = Choline sulfate [outside]
